Operon: bsrB to yrvM operon
Species: Bacillus subtilis 168
Database: SubtiWiki

Genes in order:
1. bsrB (BSU_misc_RNA_32): 6S RNA
2. yrvM (BSU_27540): 2-methylthio-N6-threonylcarbamoyladenosine cyclase
